MNXR99541: Fe3dhbzs3 Fe III reduction and offloading

Reaction: 2 Fe(2+) (MNXM1370983) + 2 2-3-dihydroxybenzoylserine trimer (MNXM145882) + riboflavin (MNXM270) = 2 2-3-dihydroxybenzoylserine trimer-Fe-III (MNXM146250) + 4a,5-dihydroriboflavin (MNXM727501)
Not balanced or not checked.
Compounds:
- Fe(2+) (MNXM1370983; chebi:29033), Fe, charge 2, SMILES [Fe+2]
- 2-3-dihydroxybenzoylserine trimer (MNXM145882; biggM:23dhbzs3)
- riboflavin (MNXM270; chebi:57986), C17H19N4O6, charge -1, SMILES CC1=C(C)C=C2C(=C1)N=C1C(=O)[N-]C(=O)N=C1N2C[C@H](O)[C@H](O)[C@H](O)CO
- 2-3-dihydroxybenzoylserine trimer-Fe-III (MNXM146250; biggM:fe3dhbzs3)
- 4a,5-dihydroriboflavin (MNXM727501; chebi:8798), C17H22N4O6, charge 0, SMILES CC1=C(C)C=C2C(=C1)NC1C(=O)NC(=O)N=C1N2C[C@H](O)[C@H](O)[C@H](O)CO

The same reaction in each source database:
- BiGG FEDHBZS3R3 (Fe3dhbzs3 Fe III reduction and offloading): 2 Fe2+ mitochondria + 2 H+ + Riboflavin C17H20N4O6 + 2 2-3-dihydroxybenzoylserine trimer = Reduced riboflavin + 2 2-3-dihydroxybenzoylserine trimer-Fe-III
